A pathway curated in 1 organisms.

Members:
- Exopolysaccharide glucosyl ketal-pyruvate-transferase (EC 2.5.1.98), 1 protein: [4)-beta-D-GlcA-(1->4)-2-O-Ac-beta-D-GlcA-(1->4)-beta-D-Glc-(1->4)-[3-O-(CH3CH(OH)CH2C(O))-(R)-4,6-CH3(COO(-))C-beta-D-Gal-(1->3)-beta-D-Glc-(1->4)-beta-D-Glc-(1->4)-beta-D-Glc-(1->6)]-2-O-Ac-alpha-DGlc-(1->](n) + n phosphoenolpyruvate = [4)-beta-D-GlcA-(1->4)-2-O-Ac-beta-D-GlcA-(1->4)-beta-D-Glc-(1->4)-[3-O-(CH3CH(OH)CH2C(O))-(R)-4,6-CH3(COO(-))C-beta-D-Gal-(1->3)-(S)-4,6-CH3(COO(-))C-beta-D-Glc-(1->4)-beta-D-Glc-(1->4)-beta-D-Glc-(1->6)]-2-O-Ac-alpha-DGlc-(1->](n) + n phosphate

Pathway: Exopolysaccharide biosynthesis.
